Drug: Tisopurine (INN)
KEGG drug D07278
Also called: Exuracid (TN)

## Properties
- Formula: C5H4N4S
- Exact mass: 152.0157
- Mol weight: 152.18

## Efficacy
- Gout suppressant, Uric acid biosynthesis inhibitor, Xanthine oxidase inhibitor

## Targets
- XDH

## Pathways of the targets
- Purine metabolism (hsa00230)
- Peroxisome (hsa04146)

## Class
- Musculo-skeletal system agent
- DG03130  Xanthin oxidase inhibitor

## Classification
- Anatomical Therapeutic Chemical (ATC) classification > M MUSCULO-SKELETAL SYSTEM > M04 ANTIGOUT PREPARATIONS > M04A ANTIGOUT PREPARATIONS > M04AA Preparations inhibiting uric acid production > M04AA02 Tisopurine
- Drug groups > Musculo-skeletal system agent > DG03130  Xanthin oxidase inhibitor
- Target-based classification of drugs > Enzymes > Oxidoreductases (EC1) > Xanthine dehydrogenase/oxidase > XDH

## Comment
- ATC code: M04AA02

## Cross-references
- CAS: 5334-23-6
- PubChem: 51091616
- LigandBox: D07278
- NIKKAJI: J10.584H
